# TARBP2
Organism: Homo sapiens

Complexes listed under this subunit:
- TARBP2 x2 [PDB; PDB:3llh]
- HT_DM_Cluster115: PRKRA, ACY1, TARBP2, HYI, ABHD14A [Compleat; PMID 22036573]